# Mip (major intrinsic protein of lens fiber)

Organism: Mus musculus
Source: PhosphoSitePlus regulatory sites

Modified sites with a known effect (1):
- S235 phosphorylation: KSVSERLsILKGARP | function: molecular association, regulation | protein binding: Calmodulin (disrupted) | PMID 22095752

Protein type: Channel, misc.; Membrane protein, integral; Membrane protein, multi-pass; Transporter, aquaporin family
UniProt: P51180
